# APOA5, apolipoprotein A-V (Macaca mulatta)

Lipid-related gene in the LIPID MAPS Proteome Database (LMP013807). Gene ID 696484. UniProt F6WX48.

Alternate names: apolipoprotein A-V;
Map Location: chromosome:14
Subcellular Location: Secreted
KEGG pathways: PPAR signaling pathway
GO function: heparin binding (IEA); lipoprotein lipase activator activity (IEA); phosphatidylcholine binding (IEA)
GO process: cholesterol homeostasis (IEA); lipid transport (IEA); lipoprotein metabolic process (IEA); positive regulation of fatty acid biosynthetic process (IEA); positive regulation of lipoprotein lipase activity (IEA); positive regulation of triglyceride catabolic process (IEA); positive regulation of very-low-density lipoprotein particle remodeling (IEA); tissue regeneration (IEA); triglyceride catabolic process (IEA); triglyceride homeostasis (IEA); triglyceride-rich lipoprotein particle remodeling (IEA)
GO component: chylomicron (IEA); high-density lipoprotein particle (IEA); very-low-density lipoprotein particle (IEA)
Domains: Apolipoprotein A/E